Relations of Homo sapiens GAGE4 in Comparative Toxicogenomics Database, through Pathway Commons

GAGE4 is affected by 5-aza-2'-deoxycytidine [PMID 19401350]; FR900359 [PMID 37730182]; zoledronic acid [PMID 24714768].